Erythritol
Salmo salar, Comparative Toxicogenomics Database, MeSH D004896

Effects on cell and tissue processes:
- [Dichlorodiphenyl Dichloroethylene affects xenobiotic metabolic process] which results in increased abundance of Erythritol, in Hepatocytes, Cells, Cultured (PMID 29148584)
